Pathway figure: Model of HClO-induced biofilm formation in P
Paper: The Oxidative Stress Agent Hypochlorite Stimulates c-di-GMP Synthesis and Biofilm Formation in Pseudomonas aeruginosa. Nikola Strempel, et al. Front Microbiol. 2017;8:2311. PMC5702645, F6

Caption: Model of HClO-induced biofilm formation in P. aeruginosa PAO1. Sublethal concentrations of HClO-releasing agents NaClO and Ca(ClO)2 are able to induce expression of P. aeruginosa PA3177 via a yet unknown regulatory pathway. PA3177acts as a DGC and catalyzes the formation of the second messenger c-di-GMP. These high intracellular c-di-GMP concentrations promote the switch from a free-living motile to a surface-associated sessile lifestyle and contribute to the development of persistent P. aeruginosa infections. Mutant analyses revealed an important role for the Pel and Psl exopolysaccharides as effectors in the PA3177-dependent pathway.
